One subsystem of OptFlux repository model iOG654, a genome-scale metabolic model of Natronomonas pharaonis: 21 reactions.
The model file names no subsystems; reactions are grouped by the subsystem or pathway that their identifiers have in BiGG, VMH, KEGG or MetaCyc, so a group may be only a fragment of its pathway.

1. ATP:L-aspartate 4-phosphotransferase
   ATP + L-Aspartate ⇌ ADP + 4-Phospho-L-aspartate + H+  (intracellular)

2. L-Aspartate-4-semialdehyde:NADP+ oxidoreductase (phosphorylating)
   L-Aspartate 4-semialdehyde + Orthophosphate + NADP+ ⇌ 4-Phospho-L-aspartate + NADPH + H+  (intracellular)

3. L-Homoserine:NADP+ oxidoreductase
   L-Homoserine + NADP+ ⇌ L-Aspartate 4-semialdehyde + NADPH + 2 H+  (intracellular)

4. ATP:L-homoserine O-phosphotransferase
   ATP + L-Homoserine → ADP + O-Phospho-L-homoserine + H+  (intracellular)

5. O-Phospho-L-homoserine phospho-lyase (adding water)
   O-Phospho-L-homoserine + H2O → L-Threonine + Orthophosphate  (intracellular)

6. L-threonine ammonia-lyase
   L-Threonine → 2-Oxobutanoate + NH3 + H+  (intracellular)

7. L-Cystathionine Lysteine-lyase (deaminating)
   L-Cysteine + NH3 + 2-Oxobutanoate + H+ → L-Cystathionine + H2O  (intracellular)

8. L-Serine:pyruvate aminotransferase
   L-Serine + Pyruvate + H+ ⇌ Hydroxypyruvate + L-Alanine  (intracellular)

9. D-Glycerate:NADP+ 2-oxidoreductase
   Hydroxypyruvate + NADPH + H+ → D-Glycerate + NADP+  (intracellular)

10. ATP:(R)-glycerate 3-phosphotransferase
   ATP + D-Glycerate → ADP + 3-Phospho-D-glycerate + H+  (intracellular)

11. 3-Phospho-D-glycerate:NAD+ 2-oxidoreductase
   3-Phospho-D-glycerate + NAD+ ⇌ 3-Phosphonooxypyruvate + NADH + H+  (intracellular)

12. 3-Phosphoserine:2-oxoglutarate aminotransferase
   3-Phosphonooxypyruvate + L-Glutamate ⇌ O-Phospho-L-serine + 2-Oxoglutarate + H+  (intracellular)

13. L-O-Phosphoserine phosphohydrolase
   O-Phospho-L-serine + H2O → L-Serine + Orthophosphate  (intracellular)

14. CDPdiacylglycerol:L-serine 3-O-phosphatidyltransferase
   CDPdiacylglycerol + L-Serine → CMP + Phosphatidylserine + H+  (intracellular)

15. 5,10-Methylenetetrahydrofolate:glycine hydroxymethyltransferase
   Tetrahydrofolate + L-Serine + H+ → 5,10-Methylenetetrahydrofolate + Glycine + H2O  (intracellular)

16. Glycine:lipoylprotein oxidoreductase (decarboxylating and
   Glycine + Lipoylprotein → S-Aminomethyldihydrolipoylprotein + CO2  (intracellular)

17. S-Aminomethyldihydrolipoylprotein:(6S)-tetrahydrofolate
   Tetrahydrofolate + S-Aminomethyldihydrolipoylprotein → 5,10-Methylenetetrahydrofolate + NH3 + Dihydrolipoylprotein  (intracellular)

18. 1.8.1.4
   Dihydrolipoylprotein + NAD+ → Lipoylprotein + NADH + H+  (intracellular)

19. L-Serine hydro-lyase (adding homocysteine)
   L-Serine + L-Homocysteine + H+ → L-Cystathionine + H2O  (intracellular)

20. L-serine ammonia-lyase
   L-Serine → Pyruvate + NH3  (intracellular)

21. D-Glycerate:NADP+ 2-oxidoreductase
   Hydroxypyruvate + NADH + H+ → D-Glycerate + NAD+  (intracellular)

Subsystem: Glycine, serine and threonine metabolism